MNXR185307: reaction in the MetaNetX namespace

Reaction: H(+) + (2R)-2-phosphoglycerate + N(pros)-phospho-L-histidine residue = Protein-Histidines + (2R)-2,3-bisphosphoglycerate
Mass and charge balanced.
Compounds:
- H(+) (MNXM1; mnx:PROTON), H, charge 1, SMILES [H+]
- (2R)-2-phosphoglycerate (MNXM275; chebi:58289), C3H4O7P, charge -3, SMILES O=C([O-])[C@@H](CO)OP(=O)([O-])[O-]
- N(pros)-phospho-L-histidine residue (MNXM726468; chebi:64837), C6H6N3O4P*2, charge -2, SMILES [*]N[C@@H](CC1=CN=CN1P(=O)([O-])[O-])C([*])=O
- Protein-Histidines (MNXM680853; seedM:cpd27934), C6H8N3O*2, charge 1, SMILES [*][NH2+][C@@H](CC1=CNC=N1)C([*])=O
- (2R)-2,3-bisphosphoglycerate (MNXM892; chebi:58248), C3H3O10P2, charge -5, SMILES O=C([O-])[C@@H](COP(=O)([O-])[O-])OP(=O)([O-])[O-]

The same reaction in each source database:
- ModelSEED rxn43686: 2-Phospho-D-glycerate + PTSH-PHOSPHORYLATED = DPG + Protein-Histidines
